Abcc1 (ATP-binding cassette sub-family C member 1, O35379), Mus musculus

Lipid metabolism enzyme curated in SwissLipids (SLP:000000463). Curated reactions: 1.

- ATP + H2O + leukotriene C4 => H+ + ADP + phosphate + leukotriene C4 [RHEA:38964]